# DYSF
Type: protein
Organism: Homo sapiens
Identifier: O75923
Protein name: Dysferlin

Curated causal relations that act on it:
MYOD1/SWI/SNF complex (complex: MYOD1, PBX1, SWI/SNF complex) increases the expression of DYSF by transcriptional regulation (indirect).
  Evidence (PMID 15870273; Homo sapiens, muscle): Swi/snf enzymes are necessary for myod to activate muscle gene transcription / myod increased the expression of 94 genes and decreased that of 70 genes /these 94 genes (represented by 96 array features) were analyzed for their dependence on a functional brg1-based swi/snf complex. In the presence of dominant-negative brg1, 29 genes did not achieve full activation by myod, as determined by statistical criteria (q 0.05) and a twofold or more decrease in expression level (table 1; see also table s1 in the supplemental material)